Organism: Lactobacillus fermentum IFO 3956
Source: RegPrecise 3
Regulator type: RNA regulatory element
Size: 5 genes in 2 operons
Method: comparative genomics reconstruction; positions are relative to the first gene's start codon

Regulated operons:
Operon ribU
  Element: TTTGTCTTCAAGGCA... at -215 (score 91.7)
  ribU (LAF_0875): Substrate-specific component RibU of riboflavin ECF transporter
Operon ribD-ribE-ribBA-ribH
  Element: ATAATTTCTTCGGGG... at -297 (score 113.5)
  ribD (LAF_0776): Diaminohydroxyphosphoribosylaminopyrimidine deaminase (EC 3.5.4.26) / 5-amino-6-(5-phosphoribosylamino)uracil reductase (EC 1.1.1.193)
  ribE (LAF_0775): Riboflavin synthase alpha chain (EC 2.5.1.9)
  ribBA (LAF_0774): 3,4-dihydroxy-2-butanone 4-phosphate synthase / GTP cyclohydrolase II (EC 3.5.4.25)
  ribH (LAF_0773): 6,7-dimethyl-8-ribityllumazine synthase (EC 2.5.1.9)

Regulon: FMN regulon
Biological process: Riboflavin biosynthesis
Effector: Flavin mononucleotide
Regulator family: RF00050
Regulog: FMN - Lactobacillaceae
